# ecm
Organism: Homo sapiens
Source: CellChatDB, functional category of intercellular communication

Members (47):
- AGRN, CHAD, COL1A1, COL1A2, COL2A1, COL4A1, COL4A2, COL4A3, COL4A4, COL4A5, COL4A6, COL6A1, COL6A2, COL6A3, COL6A5, COL6A6, COL9A1, COL9A2, COL9A3, COMP, DMP1, DSPP, FN1, HSPG2, IBSP, LAMA1, LAMA2, LAMA3, LAMA4, LAMA5, LAMB1, LAMB2, LAMB3, LAMC1, LAMC2, LAMC3, RELN, THBS1, THBS2, THBS3, THBS4, TNC, TNN, TNR, TNXB, VTN, VWF